Pyridoxamine kinase (pdxY, b1636, UniProt P77150); also called PM kinase

Organism: Escherichia coli K-12 MG1655
EC: 2.7.1.35
General function: Involved in pyridoxal kinase activity
Specific function: Phosphorylates B6 vitamers; functions in a salvage pathway. Uses pyridoxamine, but has negligible activity toward pyridoxal and pyridoxine as substrates

Metabolites:
Adenosine triphosphate; ADP; Hydrogen ion; Pyridoxal; Pyridoxal 5'-phosphate; Pyridoxamine; Pyridoxamine 5'-phosphate; Pyridoxine; Pyridoxine 5'-phosphate

Gene Ontology:
Function: catalytic activity; kinase activity; pyridoxal kinase activity; transferase activity; transferase activity, transferring phosphorus-containing groups
Process: metabolic process; pyridoxine biosynthetic process; pyridoxine metabolic process; small molecule metabolic process; vitamin B6 metabolic process; vitamin metabolic process; water-soluble vitamin metabolic process

References:
PMID 9097039, PMID 9278503, PMID 16738553, PMID 15547280, PMID 9537380